RFC4 (replication factor C (activator 1) 4, 37kDa)
Signalling relations curated in SPIKE. Organism: Homo sapiens.

- Member of: RFC (complex)
- Interacts with: RAD17 (IP) [PMID 16189514]; PICK1 (IP) [PMID 16713569]; RFC5 (IP) [PMID 16189514]; CDK4 (IP) [PMID 16189514]; RFC3 (Y2H) [PMID 17145710]; PCNA (IP) [PMID 16189514]; RFC2 (Y2H) [PMID 17145710]; RFC1 (Y2H) [PMID 17145710]; YWHAZ [PMID 15161933]; HDAC1 (IP) [PMID 16189514]